nuclear migration involved in conjugation with cellular fusion (GO:0000743)
GO-CAM causal activity model. Organism: Schizosaccharomyces pombe.
Gene products: atb2, dhc1, dlc1, dli1, klp2, mal3, nda3, ssm4

Activities in causal order:
1. structural constituent of cytoskeleton, enabled by atb2 [curator inference: PMID 15546162]
   occurs in: cytoplasm [GO_REF:0000111]
   part of: nuclear migration by microtubule mediated pushing forces [PMID 11309419]
   is constitutively upstream of step 4 (klp2 minus-end-directed microtubule motor activity) [curator inference: PMID 15546162]
   provides input for step 5 (ssm4 microtubule binding) [curator inference: PMID 15546162]; step 8 (dhc1 minus-end-directed microtubule motor activity) [curator inference: PMID 15546162]; step 3 (mal3 microtubule plus-end binding) [curator inference: PMID 15546162]

2. structural constituent of cytoskeleton, enabled by nda3 [evidence: GO_REF:0000002]
   occurs in: cytoplasm [GO_REF:0000111]
   part of: nuclear migration by microtubule mediated pushing forces [PMID 11309419]
   is constitutively upstream of step 4 (klp2 minus-end-directed microtubule motor activity) [evidence: GO_REF:0000002]
   provides input for step 5 (ssm4 microtubule binding) [evidence: GO_REF:0000002]; step 8 (dhc1 minus-end-directed microtubule motor activity) [evidence: GO_REF:0000002]; step 3 (mal3 microtubule plus-end binding) [evidence: GO_REF:0000002]

3. microtubule plus-end binding, enabled by mal3 [direct assay, experimental: PMID 15062095, PMID 23128140]
   occurs in: cytoplasm [GO_REF:0000111]
   part of: nuclear migration involved in conjugation with cellular fusion [PMID 23755176]

4. minus-end-directed microtubule motor activity, enabled by klp2 [direct assay, mutant phenotype: PMID 16002618, PMID 19430466, PMID 25869666]
   occurs in: cytoplasm [GO_REF:0000111]
   part of: nuclear migration involved in conjugation with cellular fusion [PMID 25869666]

5. microtubule binding, enabled by ssm4 [sequence similarity: GO_REF:0000024]
   occurs in: cytoplasm [GO_REF:0000111]
   part of: nuclear migration involved in conjugation with cellular fusion [GO_REF:0000033]

6. dynein intermediate chain binding, enabled by dlc1 [biological aspect of ancestor: GO_REF:0000033]
   occurs in: cytoplasm [GO_REF:0000111]
   part of: karyogamy involved in conjugation with cellular fusion [PMID 11907273]
   directly positively regulates (+) step 7 (dli1 dynein heavy chain binding) [biological aspect of ancestor: GO_REF:0000033]

7. dynein heavy chain binding, enabled by dli1 [biological aspect of ancestor: GO_REF:0000033]
   occurs in: cytoplasm [GO_REF:0000111]
   part of: nuclear migration involved in conjugation with cellular fusion [PMID 25869666]
   directly positively regulates (+) step 8 (dhc1 minus-end-directed microtubule motor activity) [biological aspect of ancestor: GO_REF:0000033]

8. minus-end-directed microtubule motor activity, enabled by dhc1 [mutant phenotype: PMID 25869666]
   occurs in: cytoplasm [GO_REF:0000111]
   part of: nuclear migration involved in conjugation with cellular fusion [PMID 25869666]